Compound–disease–therapeutic targets-core pathways network; red triangles represent diseases, blue triangles represent compounds, purple ovals represent pathways, and green ovals represent targets
Network Pharmacology and Bioinformatics Study of Geniposide Regulating Oxidative Stress in Colorectal Cancer. Yingzi Wu, et al. Int J Mol Sci. 2023 Oct;24(20). PMC10607277, F9

Possible Homo sapiens genes, matched automatically to the figure's text: JAK2, GSK3B, RAC1, RELA, BCL2L1, PTK2, HSP90AA1, CDK4, MMP3, FOXO1, NOS3, MMP1, IL1B, ESR1, BCL2, HDAC2, HSPA8, MAPKAPK2, PRKCB, HSP90AB1, CDK2
